CDK11 regulates a RNA polymerase II pause-checkpoint upstream of CDK9 (Human)
Organism: Homo sapiens
Type: Gene Ontology causal activity model

Steps, upstream to downstream:
1. RNA polymerase II CTD heptapeptide repeat S2 kinase activity, enabled by CDK11B [direct assay: PMID 40858114]
   input: POLR2A [PMID 40858114]
   occurs in: chromosome [PMID 40858114]
   part of: RNA polymerase II promoter clearance [PMID 40858114]
   directly positively regulates (+) step 5 (CDK9 RNA polymerase II CTD heptapeptide repeat kinase activity) [direct assay: PMID 40858114]
   indirectly positively regulates (+) step 2 (CDK9 cyclin-dependent protein serine/threonine kinase activity) [direct assay: PMID 40858114]
2. cyclin-dependent protein serine/threonine kinase activity, enabled by CDK9 [direct assay: PMID 14701750]
   input: NELFE [PMID 14701750]
   occurs in: nucleus [PMID 14701750]
   part of: positive regulation of transcription elongation by RNA polymerase II [PMID 14701750]
   directly negatively regulates (-) step 3 (NELFE mRNA binding) [direct assay: PMID 14701750]
3. mRNA binding, enabled by NELFE [direct assay: PMID 27256882]
   occurs in: nucleus [PMID 27256882]
   part of: transcription pausing by RNA polymerase II [PMID 27256882]
   directly positively regulates (+) step 4 (NELFE chromatin binding) [direct assay: PMID 27256882]
4. chromatin binding, enabled by NELFE [direct assay: PMID 27256882]
   occurs in: chromatin [PMID 27256882]
   part of: negative regulation of transcription elongation by RNA polymerase II [PMID 27256882]
   directly negatively regulates (-) step 6 (POLR2A DNA-directed RNA polymerase activity) [direct assay: PMID 27256882]
5. RNA polymerase II CTD heptapeptide repeat kinase activity, enabled by CDK9 [direct assay: PMID 29849146]
   input: POLR2A [PMID 29849146]
   occurs in: nucleus [PMID 29849146]
   part of: positive regulation of transcription elongation by RNA polymerase II [PMID 29849146]
   directly positively regulates (+) step 6 (POLR2A DNA-directed RNA polymerase activity) [direct assay: PMID 29849146]
6. DNA-directed RNA polymerase activity, enabled by POLR2A [author statement supported by traceable reference: PMID 29849146]
   occurs in: nucleus [PMID 29849146]
   part of: transcription by RNA polymerase II [PMID 29849146]

Gene products: CDK11B, CDK9, NELFE, POLR2A